Organism: Homo sapiens
Source: UniProt tissue, tissue

Members (4):
- CD276, OLFML3, SLC38A4, SLC7A11

Category: Term placenta